PITX3 (Homo sapiens): relations recorded in Comparative Toxicogenomics Database

PITX3 is affected by Resveratrol [PMID 23557933]; S-(1,2-dichlorovinyl)-L-cysteine [PMID 33725128]; benzo[a]pyrene [PMID 27901495]; cocaine [PMID 15094491]; diazinon [PMID 22964155]; rotenone [PMID 33512557]; sulforaphane [PMID 31838189]; triclosan [PMID 30510588]; urethane [PMID 28818685].